MNXR118922: reaction in the MetaNetX namespace

Reaction: 2 NADH + 2 acetyl-CoA + 6-trans-tridecenoyl-CoA + 2 H(+) + 2 H2O2 = 10-trans-heptadecenoyl-CoA + 2 CoA + 2 O2 + 2 NAD(+) + 2 H2O
Mass and charge balanced.
Compounds:
- NADH (MNXM10; chebi:57945), C21H27N7O14P2, charge -2, SMILES NC(=O)C1=CN([C@@H]2O[C@H](COP(=O)([O-])OP(=O)([O-])OC[C@H]3O[C@@H](N4C=NC5=C4N=CN=C5N)[C@H](O)[C@@H]3O)[C@@H](O)[C@H]2O)C=CC1
- acetyl-CoA (MNXM1104266; chebi:57288), C23H34N7O17P3S, charge -4, SMILES CC(=O)SCCNC(=O)CCNC(=O)[C@H](O)C(C)(C)COP(=O)([O-])OP(=O)([O-])OC[C@H]1O[C@@H](N2C=NC3=C2N=CN=C3N)[C@H](O)[C@@H]1OP(=O)([O-])[O-]
- 6-trans-tridecenoyl-CoA (MNXM147868; metacycM:CPD-15651), C34H54N7O17P3S, charge -4, SMILES CCCCCC/C=C/CCCCC(=O)SCCNC(=O)CCNC(=O)[C@H](O)C(C)(C)COP(=O)([O-])OP(=O)([O-])OC[C@H]1O[C@@H](N2C=NC3=C2N=CN=C3N)[C@H](O)[C@@H]1OP(=O)([O-])[O-]
- H(+) (MNXM1; mnx:PROTON), H, charge 1, SMILES [H+]
- H2O2 (MNXM732620; chebi:16240), H2O2, charge 0, SMILES [H]OO[H]
- 10-trans-heptadecenoyl-CoA (MNXM148603; metacycM:CPD-15650), C38H62N7O17P3S, charge -4, SMILES CCCCCC/C=C/CCCCCCCCC(=O)SCCNC(=O)CCNC(=O)[C@H](O)C(C)(C)COP(=O)([O-])OP(=O)([O-])OC[C@H]1O[C@@H](N2C=NC3=C2N=CN=C3N)[C@H](O)[C@@H]1OP(=O)([O-])[O-]
- CoA (MNXM727276; chebi:57287), C21H32N7O16P3S, charge -4, SMILES CC(C)(COP(=O)([O-])OP(=O)([O-])OC[C@H]1O[C@@H](N2C=NC3=C2N=CN=C3N)[C@H](O)[C@@H]1OP(=O)([O-])[O-])[C@@H](O)C(=O)NCCC(=O)NCCS
- O2 (MNXM735438; chebi:15379), O2, charge 0, SMILES O=O
- NAD(+) (MNXM8; chebi:57540), C21H26N7O14P2, charge -1, SMILES NC(=O)C1=CC=C[N+]([C@@H]2O[C@H](COP(=O)([O-])OP(=O)([O-])OC[C@H]3O[C@@H](N4C=NC5=C4N=CN=C5N)[C@H](O)[C@@H]3O)[C@@H](O)[C@H]2O)=C1
- H2O (WATER; mnx:WATER), H2O, charge 0, SMILES [H]O[H]

The same reaction in each source database:
- MetaCyc RXN-14784: 10-trans-heptadecenoyl-CoA + 2 coenzyme A + 2 NAD+ + 2 H2O + 2 dioxygen => 6-trans-tridecenoyl-CoA + 2 acetyl-CoA + 2 NADH + 2 hydrogen peroxide + 2 H+
- ModelSEED rxn42747: 2 H2O + 2 NAD + 2 O2 + 2 CoA + 10-trans-heptadecenoyl-CoA = 2 NADH + 2 Acetyl-CoA + 2 H2O2 + 2 H+ + 6-trans-tridecenoyl-CoA
